G3UZI0
Organism: Mus musculus

Ligands in cell-cell communication lists:
- Clec2d (C-type lectin domain family 2 member D): listed by OmniPath ligrecextra; PMID 24223577, 29721382, 14990792, 36028489, 26147876, 12858173
- Clec2h (C-type lectin domain family 2 member H): listed by OmniPath ligrecextra; PMID 24223577, 29721382, 14990792, 36028489, 26147876, 12858173
- F5CSM8: listed by OmniPath ligrecextra; PMID 24223577, 29721382, 14990792, 36028489, 26147876, 12858173
- H7BWZ4: listed by OmniPath ligrecextra; PMID 24223577, 29721382, 14990792, 36028489, 26147876, 12858173